Reaction: O2 + 2-Oxoglutarate + Deoxyguanidinoproclavaminic acid <-> CO2 + Succinate + Guanidinoproclavaminic acid (SABIO-RK)
Pathways: Biosynthesis of secondary metabolites; Clavulanic acid biosynthesis; Metabolic pathways
KEGG Reaction: R05466